Target: GARIN6
Organism: Homo sapiens
Identifier: Q8NEG0
Protein name: Golgi-associated RAB2 interactor protein 6

Regulation collected from pathway and interaction resources:
Binding partners, no direction known: KRT31 [HuRI, IntAct; PMID 25416956, 32296183]; RAB2A [HPRD, HuRI, IntAct; PMID 16189514, 25416956, 32296183]; RAB2B [HuRI, IntAct; PMID 25416956, 32296183]

Intercellular roles and location: intracellular